Source: MetaCyc pathway diagram

Processes:
1. phosphate + acetyl-CoA <=> acetyl phosphate + coenzyme A
   catalysed by: Pta (needs or is activated by pyruvate, phosphoenolpyruvate) (inhibited by ADP, pyruvate, phosphoenolpyruvate, NADH, ATP, NADPH); phosphate acetyltransferase; Pta; Pta [plasma membrane] (needs or is activated by K+ [plasma membrane]) (inhibited by Na+ [plasma membrane], sulfate [plasma membrane], arsenate [plasma membrane], phosphate [plasma membrane]); phosphotransacetylase; EutD (needs or is activated by pyruvate); Pta (needs or is activated by K+, ammonium) (inhibited by Na+); Pta (needs or is activated by ammonium chloride, Mg2+) (inhibited by ammonium sulfate); PduL; Cre09.g396650.t1.1 [chloroplast]
2. acetyl phosphate + ADP <=> acetate + ATP
   catalysed by: acetate kinase; 129982 [chloroplast]; AckA (needs or is activated by Mg2+) (inhibited by p-chloromercuribenzoate); AckA; EutP; Ack (needs or is activated by Mg2+) (inhibited by phenylglyoxal, diethylpyrocarbonate); AckA (needs or is activated by Mn2+) (inhibited by p-hydroxymercuribenzoate, Hg2+); PurT; EutQ; acetate kinase (needs or is activated by Mg2+)

The pathway described above is: acetate and ATP formation from acetyl-CoA I

Identifier: PWY0-1312
